γ-linolenate biosynthesis I (plants)

Organisms with evidence: not recorded in this copy
Source: MetaCyc

Identifier: PWY-5998
Synonyms: γ-linolenate biosynthesis I (plants)
Pathway class: γ-Linolenate Biosynthesis
Linked pathways: a [glycerolipid]-linoleate -> linoleate biosynthesis I (plants)
Expected taxonomic range: Viridiplantae; Cyanobacteriota

Steps:
1. a [glycerolipid]-linoleate + oxygen + 2 reduced ferredoxin [iron-sulfur] cluster + 2 H+ => a [glycerolipid]-γ-linolenate + 2 H2O + 2 oxidized ferredoxin [iron-sulfur] cluster (EC 1.14.19.46; RXN-8343)
   no enzyme is linked to this step in the database
